Coenzyme A biosynthesis in Yersinia enterocolitica serotype O:8 / biotype 1B (strain NCTC 13174 / 8081)

Class: Cofactor biosynthesis

Sub-pathway: CoA from (R)-pantothenate
Step 1 of 5: Pantothenate kinase, gene coaA (YE0276), UniProt A1JIH1, EC 2.7.1.33
  (R)-pantothenate + ATP = (R)-4'-phosphopantothenate + ADP + H(+) [RHEA:16373]
  Location: Cytoplasm
  Evidence for the pathway: by sequence model
Step 4 of 5: Phosphopantetheine adenylyltransferase, gene coaD (YE0067), UniProt A1JHR9, EC 2.7.7.3
  (R)-4'-phosphopantetheine + ATP + H(+) = 3'-dephospho-CoA + diphosphate [RHEA:19801]
  Cofactors: Mg(2+)
  Location: Cytoplasm
  Function: Reversibly transfers an adenylyl group from ATP to 4'-phosphopantetheine, yielding dephospho-CoA (dPCoA) and pyrophosphate.
  Evidence for the pathway: by sequence model
